EC 2.4.2.35: flavonol-3-O-glycoside xylosyltransferase (BRENDA)
Reaction: UDP-alpha-D-xylose + a flavonol 3-O-glycoside = UDP + a flavonol 3-[beta-D-xylosyl-(1->2)-beta-D-glycoside]
Class: Transferases > Glycosyltransferases > Pentosyltransferases
Synonyms: UDP-xylose:flavonol 3-glycoside xylosyltransferase, uridine diphosphoxylose-flavonol 3-glycoside, xylosyltransferase
KEGG pathways: Flavone and flavonol biosynthesis

Protein in Tulipa hybrid cultivar: tulip, cv. Apeldoorn [Kleinehollenhorst 1982]
Natural substrates and products in Tulipa hybrid cultivar: UDP-D-xylose + flavonol 3-O-glycoside -> UDP + flavonol 3-O-D-xylosylglycoside (involved in flavonoid metabolism, pathway of flavonol 3-O-triglycoside biosynthesis) [Kleinehollenhorst 1982]
Substrates and products in Tulipa hybrid cultivar: aglycones are no substrates [Kleinehollenhorst 1982]; UDP-D-xylose + flavonol 3-O-diglycoside -> UDP + flavonol 3-O-triglycoside [Kleinehollenhorst 1982]; UDP-D-xylose + flavonol 3-O-glycoside -> UDP + flavonol 3-O-D-xylosylglycoside [Kleinehollenhorst 1982]; UDP-D-xylose + isorhamnetin 3,7-O-diglucoside -> ? (poor substrate) [Kleinehollenhorst 1982]; UDP-D-xylose + isorhamnetin 3-O-glucoside -> UDP + isorhamnetin 3-O-xylosylglucoside [Kleinehollenhorst 1982]; UDP-D-xylose + kaempferol 3-O-glucoside -> UDP + kaempferol 3-O-xylosylglucoside [Kleinehollenhorst 1982]; UDP-D-xylose + kaempferol 3-O-rhamnoside -> UDP + kaempferol 3-O-xylosylrhamnoside (poor substrate) [Kleinehollenhorst 1982]; UDP-D-xylose + myricetin 3-O-rhamnoside -> UDP + myricetin 3-O-xylosylrhamnoside (poor substrate) [Kleinehollenhorst 1982]; UDP-D-xylose + quercetin 3-O-arabinoglucoside -> UDP + quercetin 3-O-xylosylarabinoglucoside (poor substrate) [Kleinehollenhorst 1982]; UDP-D-xylose + quercetin 3-O-galactoside -> UDP + quercetin 3-O-xylosylgalactoside (best substrate tested) [Kleinehollenhorst 1982]; UDP-D-xylose + quercetin 3-O-glucoside -> UDP + quercetin 3-O-xylosylglucoside [Kleinehollenhorst 1982]; UDP-D-xylose + quercetin 3-O-glucoside -> UDP + quercetin 3-O-D-xylosylglucoside (poor substrate) [Kleinehollenhorst 1982]; UDP-D-xylose + quercetin 3-O-rhamnoside -> UDP + quercetin 3-O-xylosylrhamnoside (poor substrate) [Kleinehollenhorst 1982]; UDP-D-xylose + quercetin 3-O-rhamnosylglucoside -> UDP + quercetin 3-O-D-xylosylrhamnosylglucoside (i.e. rutin, poor substrate) [Kleinehollenhorst 1982]
Metals and ions in Tulipa hybrid cultivar: Ca2+ (high activation) [Kleinehollenhorst 1982]; no effect by Mg2+ [Kleinehollenhorst 1982]
Activators (+) in Tulipa hybrid cultivar: 2-mercaptoethanol (slight stimulation) [Kleinehollenhorst 1982]; dithioerythritol (slight stimulation) [Kleinehollenhorst 1982]; glutathione (slight stimulation) [Kleinehollenhorst 1982]; no stimulation by bovine serum albumin, not affected by anions like chloride and sulfate [Kleinehollenhorst 1982]; NH4+ (high activation) [Kleinehollenhorst 1982]; sucrose (slight stimulation) [Kleinehollenhorst 1982]
Inhibitors (-) in Tulipa hybrid cultivar: Cu2+ (high inhibition when applied in high concentrations) [Kleinehollenhorst 1982]; Mn2+ [Kleinehollenhorst 1982]; p-chloromercuribenzoate [Kleinehollenhorst 1982]; Zn2+ (high inhibition when applied in high concentrations) [Kleinehollenhorst 1982]
Source tissue in Tulipa hybrid cultivar: anther [Kleinehollenhorst 1982]; pollen (at the stage of middle postmeiotic pollen ripening) [Kleinehollenhorst 1982]; tapetum [Kleinehollenhorst 1982]
Molecular weight in Tulipa hybrid cultivar: 30000 Da (gel filtration) [Kleinehollenhorst 1982]
pH optimum in Tulipa hybrid cultivar: 8.5-9 [Kleinehollenhorst 1982]
Purification in Tulipa hybrid cultivar: partial by a method that includes Sephadex G-200 chromatography, Sephadex G-15 chromatography, isoelectric focusing and DEAE-Sephadex chromatography [Kleinehollenhorst 1982]

References:
[Kleinehollenhorst 1982] Kleinehollenhorst, G.; Behrens, H.; Pegels, G.; Strunk, N.; Wiermann, R. Formation of flavonol 3-O-diglycosides and flavonol 3-O-triglycosides by enzyme extracts from anthers of Tulipa cv apeldoorn - characterization and activity of 3 different O-glycosyltransferases during anther development (1982), Z. Naturforsch. C, 37c, 587-599.